Compound: (E,E,E)-N-(2-Methylpropyl)hexadeca-2,6,8-trien-10-ynamide
KEGG compound C08454
Also called: (2E,6E,8E)-N-Isobutyl-2,6,8-hexadecatriene-10-yneamide

[Properties]
* Formula: C20H31NO
* Exact mass: 301.2406
* Mol weight: 301.47

[Cross-references]
* CAS: 86926-57-0
* PubChem: 10647
* KNApSAcK: C00001288
* NIKKAJI: J2.766.037A
